Globoside Globo-A (d18:0)

SwissLipids class SLM:000758211.
Synonyms: alpha-D-GalNAc-(1->3)-(alpha-L-Fuc-(1->2))-beta-D-Gal-(1->3)-beta-D-GalNAc-(1->3)-alpha-D-Gal-(1->4)-beta-D-Gal-(1->4)-beta-D-Glc-(1<->1)-N-acylsphinganine
Parent class: Globoside Globo-A
Formula: C65H114N3O37R
SMILES: O([C@@H]1[C@H](O[C@@H](OC[C@@H]([C@@H](CCCCCCCCCCCCCCC)O)NC(*)=O)[C@@H]([C@H]1O)O)CO)[C@H]2[C@@H]([C@H]([C@H]([C@H](O2)CO)O[C@@H]3[C@@H]([C@H]([C@H]([C@H](O3)CO)O)O[C@H]4[C@@H]([C@H]([C@H]([C@H](O4)CO)O)O[C@H]5[C@@H]([C@H]([C@H]([C@H](O5)CO)O)O[C@@H]6[C@@H]([C@H]([C@H]([C@H](O6)CO)O)O)NC(=O)C)O[C@@H]7O[C@H]([C@H]([C@H]([C@@H]7O)O)O)C)NC(=O)C)O)O)O
ChEBI: CHEBI:140790
Lipid structures in the class: 85